RHEA:30927: unsaturated rhamnogalacturonyl hydrolase

Enzyme classification: EC 3.2.1.172, unsaturated rhamnogalacturonyl hydrolase
Equation: 2-O-(4-deoxy-beta-L-threo-hex-4-enopyranuronosyl)-alpha-L-rhamnose + H2O = 5-dehydro-4-deoxy-D-glucuronate + L-rhamnopyranose
Participants:
- 2-O-(4-deoxy-beta-L-threo-hex-4-enopyranuronosyl)-alpha-L-rhamnose [2-O-(4-deoxy-β-L-threo-hex-4-enopyranuronosyl)-α-L-rhamnopyranose(1−)]: CHEBI:62478; formula C12H17O10, charge -1; SMILES C[C@@H]1O[C@@H](O)[C@H](O[C@H]2OC(C(=O)[O-])=C[C@H](O)[C@H]2O)[C@H](O)[C@H]1O
- H2O [water]: CHEBI:15377; formula H2O, charge 0; SMILES O
- 5-dehydro-4-deoxy-D-glucuronate: CHEBI:17117; formula C6H7O6, charge -1; SMILES O=C[C@H](O)[C@@H](O)CC(=O)C(=O)[O-]
- L-rhamnopyranose: CHEBI:62346; formula C6H12O5, charge 0; SMILES C[C@@H]1OC(O)[C@H](O)[C@H](O)[C@H]1O
Reaction SMILES (left to right): C[C@@H]1O[C@@H](O)[C@H](O[C@H]2OC(C(=O)[O-])=C[C@H](O)[C@H]2O)[C@H](O)[C@H]1O.[H]O[H]>>[H]C(=O)[C@H](O)[C@@H](O)CC(=O)C(=O)[O-].C[C@@H]1OC(O)[C@H](O)[C@H](O)[C@H]1O
Status: approved, chemically balanced.
Gene Ontology function: GO:0102211 unsaturated rhamnogalacturonyl hydrolase activity

Enzymes curated in Swiss-Prot (2 proteins, 1 organisms):
- Bacillus subtilis (strain 168): yesR, Unsaturated rhamnogalacturonyl hydrolase YesR (O31521); yteR, Unsaturated rhamnogalacturonyl hydrolase YteR (O34559)

Literature: PMID:16870154, PMID:15906318, PMID:16781735
